JCHAIN (immunoglobulin J polypeptide, linker protein for immunoglobulin alpha and mu polypeptides)
Signalling relations curated in SPIKE. Organism: Homo sapiens.

Upstream: SPI1 regulates (effect not stated) JCHAIN by transcription regulation [Shin 1993, PMID 8406004]
Interacts with: IGHM (IP) [PMID 16713569]